# Putative peroxiredoxin bcp (bcp, PA1008); also called Bacterioferritin comigratory protein, Thioredoxin reductase

Organism: Pseudomonas aeruginosa PAO1
General function: Involved in antioxidant activity
Specific function: 2 R'-SH + ROOH = R'-S-S-R' + H(2)O + ROH

## Reactions
2 Thiol-containing reductant + ROOH <=> Oxidized thiol-containing reductant + Water + ROH
2 R'-SH + ROOH => R'-S-S-R' + Water + ROH
Hydrogen peroxide + Reduced Thioredoxin => 2 Water + Oxidized Thioredoxin

## Metabolites
Hydrogen peroxide; Water

## Gene Ontology
Function: antioxidant activity; catalytic activity; oxidoreductase activity
Process: cell redox homeostasis; cellular homeostasis; cellular process